CcpA regulon
Streptococcus oligofermentans AS 1.3089, CollecTF

Regulator gene: N0CDN9

Repressed targets (2):
Operon I872_06870 to I872_06870
  - I872_06870: site TGACAGCGCTATCA at NC_021175.1:1383607-1383620, Beta-gal reporter assay, EMSA, qPCR [quantitative real-time], Visual sequence inspection, PMID 22609925
- I872_08480: site TGAAAACGTTTTAT at NC_021175.1:1716340-1716353, Beta-gal reporter assay, EMSA, Luciferase reporter assay, qPCR [quantitative real-time], Visual sequence inspection, PMID 22609925
